RHEA:29107: ubiquinone-8 + NADH + H(+) = ubiquinol-8 + NAD(+)

Left side:
- ubiquinone-8: CHEBI:61683; formula C49H74O4, charge 0; SMILES COC1=C(OC)C(=O)C(C/C=C(\C)CC/C=C(\C)CC/C=C(\C)CC/C=C(\C)CC/C=C(\C)CC/C=C(\C)CC/C=C(\C)CCC=C(C)C)=C(C)C1=O
- NADH [NADH(2−)]: CHEBI:57945; formula C21H27N7O14P2, charge -2; SMILES NC(=O)C1=CN([C@@H]2O[C@H](COP(=O)([O-])OP(=O)([O-])OC[C@H]3O[C@@H](n4cnc5c(N)ncnc54)[C@H](O)[C@@H]3O)[C@@H](O)[C@H]2O)C=CC1
- H(+) [hydron]: CHEBI:15378; formula H, charge 1; SMILES [H+]
Right side:
- ubiquinol-8: CHEBI:61682; formula C49H76O4, charge 0; SMILES COc1c(O)c(C)c(C/C=C(\C)CC/C=C(\C)CC/C=C(\C)CC/C=C(\C)CC/C=C(\C)CC/C=C(\C)CC/C=C(\C)CCC=C(C)C)c(O)c1OC
- NAD(+) [NAD(1−)]: CHEBI:57540; formula C21H26N7O14P2, charge -1; SMILES NC(=O)c1ccc[n+]([C@@H]2O[C@H](COP(=O)([O-])OP(=O)([O-])OC[C@H]3O[C@@H](n4cnc5c(N)ncnc54)[C@H](O)[C@@H]3O)[C@@H](O)[C@H]2O)c1
Reaction SMILES (left to right): COC1=C(OC)C(=O)C(C/C=C(\C)CC/C=C(\C)CC/C=C(\C)CC/C=C(\C)CC/C=C(\C)CC/C=C(\C)CC/C=C(\C)CCC=C(C)C)=C(C)C1=O.NC(=O)C1=CN([C@@H]2O[C@H](COP(=O)([O-])OP(=O)([O-])OC[C@H]3O[C@@H](N4C=NC5=C4N=CN=C5N)[C@H](O)[C@@H]3O)[C@@H](O)[C@H]2O)C=CC1.[H+]>>COC1=C(O)C(C)=C(C/C=C(\C)CC/C=C(\C)CC/C=C(\C)CC/C=C(\C)CC/C=C(\C)CC/C=C(\C)CC/C=C(\C)CCC=C(C)C)C(O)=C1OC.NC(=O)C1=CC=C[N+]([C@@H]2O[C@H](COP(=O)([O-])OP(=O)([O-])OC[C@H]3O[C@@H](N4C=NC5=C4N=CN=C5N)[C@H](O)[C@@H]3O)[C@@H](O)[C@H]2O)=C1
Status: approved, chemically balanced.

Enzymes curated in Swiss-Prot (1 proteins, 1 organisms):
- Escherichia coli (strain K12): ndh, Type II NADH:quinone oxidoreductase (P00393; experimental; PMID:7020757)
